Pathway: methylglyoxal degradation
Organism: Pinus strobus (Eastern white pine)

Class: Secondary metabolite metabolism

Sub-pathway: (R)-lactate from methylglyoxal
Step 1 of 2: Putative lactoylglutathione lyase, UniProt P84719, EC 4.4.1.5
  (R)-S-lactoylglutathione = methylglyoxal + glutathione [RHEA:19069]
  Cofactors: Zn(2+)
